Defective SLC34A1 causes hypophosphatemic nephrolithiasis/osteoporosis 1 (NPHLOP1)

Organism: Homo sapiens
Source: Reactome R-HSA-5619040

Part of: SLC transporter disorders

SLC34A1 and 2 encode Na+/Pi cotransporters, which cotransport divalent phosphate (PO4(2-), Pi) with 3 Na+ ions. SLC34A1 is an important Pi transporter mainly expressed in renal proximal tubules where it plays a major role in Pi homeostasis. Defects in SLC34A1 are the cause of hypophosphatemic nephrolithiasis/osteoporosis type 1 (NPHLOP1; MIM:612286), disease characterised by decreased renal phosphate absorption, hypophosphatemia, hyperphosphaturia, hypercalciuria, nephrolithiasis and implicated in the formation of renal calcium stones and/or bone demineralisation (Prie et al. 2002, Prie et al. 2004, Choi 2008, Boskey et al. 2013, Forster et al. 2013).
Evidence (PubMed): 23506879, 12324554, 15483460, 24459526, 23333524

Steps:

Step 1. Defective SLC34A1 does not cotransport Pi, 3Na+
SLC34A1 and 2 encode Na+/Pi cotransporters, which cotransport divalent phosphate (PO4(2-), Pi) with 3 Na+ ions. SLC34A1 is an important Pi transporter mainly expressed in renal proximal tubules where it plays a major role in Pi homeostasis. Defects in SLC34A1 are the cause of hypophosphatemic nephrolithiasis/osteoporosis type 1 (NPHLOP1; MIM:612286), disease characterised by decreased renal phosphate absorption and implicated in the formation of renal calcium stones and/or bone demineralisation. Mutations causing NPHLOP1 are A48F and V147M (Prie et al. 2002).
Failed reaction: it does not take place, and no products form. Normal inputs: 3 Na+ + Pi
Compartment: extracellular region
Defective catalyst: SLC34A1 mutants [plasma membrane], lacking its normal sodium:phosphate symporter activity
Where:
  SLC34A1 mutants = any of SLC34A1 A48F, SLC34A1 V147M
Evidence (PubMed): 12324554

Participating genes (1): SLC34A1